Tyrosine metabolism (PW002441)

Organism: Saccharomyces cerevisiae S288C
Source: YMDB

Metabolites
Fumaric acid; NAD; NADH; Chorismate; 4-Hydroxyphenylpyruvic acid; Oxoglutaric acid; L-Alanine; Pyruvic acid; Succinic acid semialdehyde; L-Glutamic acid; Prephenate; Succinic acid; L-Tyrosine; NADPH; NADP; 3-(4-hydroxyphenyl)lactic acid; D-Tyrosine; hydron; Carbon dioxide; (4-hydroxyphenyl)pyruvic acid; succinate semialdehyde; fumarate(2-); pyruvate; 3-(4-hydroxyphenyl)lactate; 3-(4-hydroxyphenyl)pyruvate; 4-Hydroxyphenylacetic acid; Tyrosol; 4-Hydroxyphenylacetaldehyde